2 reactions in ModelSEED biochemistry, ordered through shared intermediates.

1. NAD + Xylitol <=> NADH + H+ + D-Lyxulose
  Xylitol:NAD+ 2-oxidoreductase (D-xylulose-forming), rxn01385; EC 1.1.1.9; dG'0 4.0 +/- 1.2 kcal/mol (openTECR)
2. ATP + D-Lyxulose <=> ADP + H+ + D-Xylulose5-phosphate
  ATP:D-xylulose 5-phosphotransferase, rxn01199; EC 2.7.1.17; dG'0 -5.0 +/- 0.7 kcal/mol (eQuilibrator)

The MetaCyc pathway above is xylitol degradation.
Classes: Sugar Alcohol Degradation; Sugar Degradation; Sugar Derivative Degradation; Carbohydrate Degradation; Secondary Metabolite Degradation; Degradation/Utilization/Assimilation
Contained in: superpathway of pentose and pentitol degradation